A biochemical reaction

[Equation]
2 5-Aminolevulinate <=> Porphobilinogen + 2 H2O

[Compounds]
  H2O (C00001, H2O)
  5-Aminolevulinate (C00430, C5H9NO3)
  Porphobilinogen (C00931, C10H14N2O4)

[Substrate-product pairs]
  5-Aminolevulinate / Porphobilinogen (RC00918)
  5-Aminolevulinate / Porphobilinogen (RC01781)

[Pathways]
  Porphyrin metabolism (map00860)
  Metabolic pathways (map01100)
  Biosynthesis of secondary metabolites (map01110)
  Microbial metabolism in diverse environments (map01120)
  Biosynthesis of cofactors (map01240)

[Modules]
  Heme biosynthesis, plants and bacteria, glutamate => heme (M00121)
  Siroheme biosynthesis, glutamyl-tRNA => siroheme (M00846)
  Heme biosynthesis, animals and fungi, glycine => heme (M00868)
  Heme biosynthesis, bacteria, glutamyl-tRNA => coproporphyrin III => heme (M00926)

Name of this reaction: 5-aminolevulinate hydro-lyase (adding 5-aminolevulinate and cyclizing; porphobilinogen-forming)
KEGG reaction R00036

[Enzymes]
  porphobilinogen synthase (EC 4.2.1.24)

[Orthologs]
  porphobilinogen synthase (hemB, ALAD, K01698): human ALAD; budding yeast HEM2; Arabidopsis hemb2, HEMB1; E. coli hemB

[Cross-references]
  RHEA: 24067
